Regulon: SCO4117 regulon
Organism: Streptomyces coelicolor A3(2)
Source: Abasy Atlas

Activated targets (46):
- SCO1541, regulator: weak evidence
- SCO0387: weak evidence
- SCO0386: weak evidence
- SCO0381: weak evidence
- SCO0380: weak evidence
- SCO0383: weak evidence
- SCO0382: weak evidence
- SCO2718: weak evidence
- SCO2719: weak evidence
- SCO0389: weak evidence
- SCO7745: weak evidence
- SCO2478: weak evidence
- SCO1178: weak evidence
- SCO2035: weak evidence
- ribA2 (SCO6655): weak evidence
- SCO2716: weak evidence
- SCO2717: weak evidence
- SCO0743: weak evidence
- SCO0931: weak evidence
- SCO4002, secreted protein: weak evidence
- SCO7449: weak evidence
- SCO5461: weak evidence
- SCO3863: weak evidence
- SCO2703: weak evidence
- SCO2705: weak evidence
- SCO4004: weak evidence
- SCO7011: weak evidence
- SCO7013: weak evidence
- SCO5632: weak evidence
- SCO5077, hypothetical protein: weak evidence
- pckG (SCO4979): weak evidence
- SCO5072, hydroxylacyl-CoA dehydrogenase: weak evidence
- actVB (SCO5092), actinorhodin polyketide dimerase: weak evidence
- SCO5078: weak evidence
- actII-4 (SCO5085), actinorhodin cluster activator protein: weak evidence
- SCO5074, dehydratase: weak evidence
- SCO1673: weak evidence
- SCO1799: weak evidence
- SCO3051: weak evidence
- actIII (SCO5086), ketoacyl reductase: weak evidence
- SCO6508: weak evidence
- SCO4117: weak evidence
- SCO4684: weak evidence
- SCO5087, actinorhodin polyketide beta-ketoacyl synthase alpha subunit: weak evidence
- SCO7028: weak evidence
- SCO5071, hydroxylacyl-CoA dehydrogenase: weak evidence

Repressed targets (10):
- SCO0195, lipoprotein: weak evidence
- SCO2788: weak evidence
- SCO6102: weak evidence
- SCO4256: weak evidence
- SCO7643: weak evidence
- SCO4258: weak evidence
- SCO0194, sigma factor: weak evidence
- ureA (SCO1236): weak evidence
- nadA (SCO2162): weak evidence
- SCO1293: weak evidence
